YPT11 and RET2 involved in Golgi inheritance and localization to daughter cells
GO-CAM causal activity model. Organism: Saccharomyces cerevisiae S288C.

Activities:
1. GTPase activity, enabled by YPT11 [sequence alignment: PMID 23427260]
   part of: Golgi distribution to daughter cells [PMID 18595704]
2. GTPase activity, enabled by YPT11 [sequence alignment: PMID 23427260]
   part of: Golgi inheritance [PMID 18595704]
3. activity of RET2 [genetic interaction: PMID 18595704]
   is causally upstream of or within Golgi inheritance [genetic interaction: PMID 18595704]
4. activity of RET2 [genetic interaction: PMID 18595704]
   is causally upstream of or within Golgi distribution to daughter cells [genetic interaction: PMID 18595704]

Gene products: RET2, YPT11